Reaction: CTP + a 1-acyl-2-(5Z,8Z,11Z,14Z)-eicosatetraenoyl-sn-glycero-3-phosphate = diphosphate + a CDP-1-acyl-2-arachidonoyl-glycerol
Not balanced or not checked.

The same reaction in each source database:
- MetaCyc: CTP + a 1-acyl-2-arachidonoyl-sn-glycerol 3-phosphate + H+ => a CDP-1-acyl-2-arachidonoyl-glycerol + diphosphate

Names: phosphatidate cytidylyltransferase
EC numbers: 2.7.7.41 (phosphatidate cytidylyltransferase)
Source identifiers: MetaCyc RXN-20524
MetaNetX MNXR164879
